Curated chemical-gene interactions, Comparative Toxicogenomics Database
Organism: Homo sapiens

The compound results in decreased expression of mRNA:
- COL1A1, ID1, TGFB1 (PMID 30008374)

The compound results in increased expression of mRNA:
- ACTA2, TIMP1 (PMID 30008374)

The compound results in decreased expression of protein modified form:
- SMAD1, SMAD2 (PMID 30008374)

The compound results in increased expression of protein:
- ACTA2 (PMID 30008374)

Interactions in context:
- the compound inhibits the reaction [TGFB1 protein results in decreased expression of ACTA2 mRNA] (PMID 30008374)
- the compound inhibits the reaction [TGFB1 protein results in increased expression of ACTA2 mRNA] (PMID 30008374)
- the compound inhibits the reaction [galangin results in increased expression of ATG12 protein] (PMID 25268046)
- the compound inhibits the reaction [galangin results in increased expression of ATG16L1 protein] (PMID 25268046)
- the compound inhibits the reaction [galangin results in increased expression of ATG3 protein] (PMID 25268046)
- the compound inhibits the reaction [galangin results in increased expression of BECN1 protein] (PMID 25268046)
- the compound inhibits the reaction [Endosulfan results in decreased expression of CDH1 protein] (PMID 32413665)
- the compound inhibits the reaction [TGFB1 protein results in decreased expression of CDH1 mRNA] (PMID 25884904)
- the compound inhibits the reaction [TGFB1 protein results in decreased expression of CDH1 protein] (PMID 25884904)
- the compound inhibits the reaction [TGFB1 protein results in increased expression of COL1A1 mRNA] (PMID 30008374)
- the compound inhibits the reaction [TGFB1 protein results in decreased expression of COL3A1 mRNA] (PMID 30008374)
- the compound inhibits the reaction [Endosulfan results in increased expression of FN1 protein] (PMID 32413665)
- the compound inhibits the reaction [TGFB1 protein results in increased expression of SERPINE1 mRNA] (PMID 30008374)
- the compound inhibits the reaction [galangin results in increased phosphorylation of SMAD1 protein] (PMID 25268046)
- the compound inhibits the reaction [TGFB1 protein results in increased expression of SMAD1 protein modified form] (PMID 30008374)
- the compound inhibits the reaction [Endosulfan results in increased expression of and results in increased phosphorylation of SMAD2 protein] (PMID 32413665)
- the compound inhibits the reaction [Endosulfan results in increased phosphorylation of SMAD2 protein] (PMID 34856488)
- the compound inhibits the reaction [galangin results in increased phosphorylation of SMAD2 protein] (PMID 25268046)
- the compound inhibits the reaction [TGFB1 protein results in increased expression of SMAD2 protein modified form] (PMID 30008374)
- the compound inhibits the reaction [Endosulfan results in increased phosphorylation of SMAD3 protein] (PMID 34856488)
- the compound inhibits the reaction [galangin results in increased phosphorylation of SMAD3 protein] (PMID 25268046)
- the compound inhibits the reaction [Endosulfan results in decreased expression of SMAD7 protein] (PMID 34856488)
- the compound inhibits the reaction [TGFB1 protein results in increased expression of SNAI1 mRNA] (PMID 25884904)
- the compound inhibits the reaction [TGFB1 protein results in increased expression of SNAI1 protein] (PMID 25884904)
- the compound inhibits the reaction [Endosulfan results in increased expression of SNAI2 protein] (PMID 32413665)
- the compound inhibits the reaction [TGFB1 protein results in increased expression of TGFB1 mRNA] (PMID 30008374, 30008374)
- the compound inhibits the reaction [Endosulfan results in increased expression of TWIST1 protein] (PMID 32413665)
- the compound inhibits the reaction [Endosulfan results in increased expression of VIM protein] (PMID 32413665)
- the compound inhibits the reaction [Endosulfan results in increased expression of ZEB2 protein] (PMID 32413665)

Effects on cell and tissue processes:
- the compound inhibits the reaction [Endosulfan results in increased cell chemotaxis], in Prostate, Cell Line, Tumor (PMID 32413665)
- the compound results in increased positive regulation of cellular response to transforming growth factor beta stimulus, in Hep G2 Cells (PMID 30008374)
- the compound results in increased positive regulation of cellular response to transforming growth factor beta stimulus, in Hepatic Stellate Cells, Cell Line (PMID 30008374)
- the compound results in increased positive regulation of cellular response to transforming growth factor beta stimulus, in Liver (PMID 30008374)
- [the compound results in increased positive regulation of cellular response to transforming growth factor beta stimulus] which results in decreased expression of COL1A1 mRNA, in Liver (PMID 30008374)
- [the compound results in increased positive regulation of cellular response to transforming growth factor beta stimulus] which results in decreased expression of ID1 mRNA, in Hep G2 Cells (PMID 30008374)
- [the compound results in increased positive regulation of cellular response to transforming growth factor beta stimulus] which results in decreased expression of ID1 mRNA, in Hepatic Stellate Cells, Cell Line (PMID 30008374)
- [the compound results in increased positive regulation of cellular response to transforming growth factor beta stimulus] which results in decreased expression of SERPINH1 mRNA, in Liver (PMID 30008374)
- [the compound results in increased positive regulation of cellular response to transforming growth factor beta stimulus] which results in decreased expression of SMAD1 protein modified form, in Hep G2 Cells (PMID 30008374)
- [the compound results in increased positive regulation of cellular response to transforming growth factor beta stimulus] which results in decreased expression of TIMP1 mRNA, in Liver (PMID 30008374)
- the compound inhibits the reaction [Endosulfan results in increased wound healing, spreading of cells], in Prostate, Cell Line, Tumor (PMID 32413665)

Compound: LY2109761 (MeSH C530108)
